Organism: Klebsiella pneumoniae subsp. pneumoniae MGH 78578
Source: RegPrecise 3
Regulator type: Transcription factor
Regulation mode: repressor (activator)
Size: 71 genes in 34 operons
Method: comparative genomics reconstruction; positions are relative to the first gene's start codon

Regulated operons:
Operon adhE
  Sites: TTTAATGCTAATCGTTTTT at -332 (score 4); GCTAATCGTTTTTTTAATT at -326 (score 3.2)
  adhE (KPN_02199): iron-containing aldehyde-alcohol dehydrogenase
Operon ftnA
  Sites: ATAAATTAAAAGCATTCTC at -161 (score 4); TAAAAGCATTCTCATTTAT at -155 (score 3.8)
  ftnA (KPN_02402): ferritin
Operon fiu-ybiX
  Sites: GCAAATGATAACTATTCTT at -126 (score 4.2); GATAACTATTCTTTTTATC at -120 (score 4.1)
  fiu (KPN_01250): iron outer membrane transporter
  ybiX (KPN_01249): 2OG-Fe(II) oxygenase
Operon yhhY
  Sites: GACAATAATAATCATTCTC at -120 (score 4.9); AATAATCATTCTCATTCGC at -114 (score 4.7)
  yhhY (KPN_03806): GCN5-related N-acetyltransferase
Operon eitA-eitB-eitC
  Site: AATAATGAGTTTCATTTGC at -101 (score 4.6)
  eitA (KPN_02149): citrate-dependent iron(III) ABC transporter, peiplasmic component
  eitB (KPN_02150): citrate-dependent iron(III) ABC transporter, permease component
  eitC (KPN_02151): citrate-dependent iron(III) ABC transporter, ATPase component
Operon sdiA
  Sites: ATTTATAATAATGATTATC at -78 (score 4.6); AATAATGATTATCAATCAG at -72 (score 4.4)
  sdiA (KPN_02414): transcriptional regulator of ftsQAZ gene cluster (LuxR/UhpA family)
Operon yiuA-yiuB-yiuC
  Site: GAGAATAATTCTCAGAATC at -54 (score 4.1)
  yiuA (KPN_00520): siderophore ABC transporter, substrate binding periplasmic protein
  yiuB (KPN_00519): ferric-enterobactin ABC-transporter, permease component
  yiuC (KPN_00518): ferric-enterobactin ABC transporter ATP-binding protein
Operon yncE
  Site: AATAATGATTACTATTCGC at -103 (score 4.5)
  yncE (KPN_01908): putative receptor, ATP binding
Operon feoA-feoB-yhgG
  Sites: GATGATAAAAACCATTCTC at -133 (score 4.1); AAAAACCATTCTCATTATC at -127 (score 4.7)
  feoA (KPN_03778): ferrous iron transport protein A
  feoB (KPN_03779): ferrous iron transport protein B
  yhgG (KPN_03780): ferrous iron transport protein C
Operon fepB
  Sites: GATATTAAGAATAATTATC at -166 (score 4.8); AAGAATAATTATCATTTAT at -160 (score 4.6)
  fepB (KPN_00610): ferric enterobactin (enterochelin) binding protein; periplasmic component
Operon fepD-fepG-fepC
  Sites: GATAACGATAATTACTATC at -43 (score 4.8); GATAATTACTATCATTATC at -37 (score 5)
  fepD (KPN_00608): iron-enterobactin (enterochelin) ABC transporter membrane protein
  fepG (KPN_00607): iron-enterobactin (enterochelin) ABC transporter membrane protein
  fepC (KPN_00606): iron-enterobactin (enterochelin) ABC transport ATPase
Operon fhuA-fhuC-fhuD-fhuB
  Sites: CGTCATAATAATAATTCTC at -56 (score 4); AATAATAATTCTCGTTTAC at -50 (score 4.5)
  fhuA (KPN_00165): TonB-dependent siderophore receptor
  fhuC (KPN_00166): iron-hydroxamate transporter ATP-binding subunit
  fhuD (KPN_00167): iron-hydroxamate transporter substrate-binding subunit
  fhuB (KPN_00168): iron-hydroxamate transporter permease subunit
Operon ybdA
  Sites: GATAATGATAGTAATTATC at -94 (score 4.9); GATAGTAATTATCGTTATC at -88 (score 4.8)
  ybdA (KPN_00609): enterobactin exporter EntS, MFS family
Operon fhuF
  Sites: AATATCAGTAATCATTATC at -44 (score 4.5); AGTAATCATTATCATTTAG at -38 (score 4.4)
  fhuF (KPN_04821): ferric iron reductase involved in ferric hydroximate transport
Operon sitA-sitB-sitC-sitD
  Sites: GCAAATAAGAATTATTTTC at -99 (score 4.5); AAGAATTATTTTCATTTAT at -93 (score 4.2)
  sitA (KPN_03078): iron ABC transporter, periplasmic substrate-binding protein
  sitB (KPN_03079): ATP-binding protein for iron and manganese ABC transporter
  sitC (KPN_03080): iron ABC transporter, membrane protein
  sitD (KPN_03081): iron ABC transporter, membrane protein
Operon hmuR-hemS-hemT-hemU-hemV
  Site: GATAATACCTATCATTACC at -133 (score 4)
  hmuR (KPN_03087): TonB-dependent outer membrane receptor
  hemS (KPN_03088): hemin transport protein
  hemT (KPN_03089): hemin ABC transporter, substrate-binding protein
  hemU (KPN_03090): hemin transport ABC permease protein
  hemV (KPN_03091): hemin transport system ATP-binding protein
Operon gpmA
  Site: TATAATGAGAATAGTTATC at -96 (score 4.6)
  gpmA (KPN_00768): phosphoglyceromutase 1
Operon hemP
  Sites: ATTATTGATAATGATTATC at -10 (score 4.8); GATAATGATTATCATTGTT at -4 (score 5.1)
  hemP (KPN_02163): hemin uptake protein
Operon sufA-sufB-sufC-sufD-sufS-sufE
  Sites: TGAAGTGATAATCATTATC at -66 (score 4.7); GATAATCATTATCACTAAC at -60 (score 5.1)
  sufA (KPN_02141): scaffold protein for iron-sulfur cluster assembly
  sufB (KPN_02140): FeS assembly protein
  sufC (KPN_02139): FeS assembly ATPase
  sufD (KPN_02138): FeS assembly protein
  sufS (KPN_02137): Selenocysteine lyase
  sufE (KPN_02136): cysteine desulfuration protein
Operon bfd-bfr
  Sites: TGTAATCATAACCATTCTC at -55 (score 4.6); cATAAccATtcTCATTtaa at -49 (score 3.9)
  bfd (KPN_03723): bacterioferritin-associated ferredoxin
  bfr (KPN_03722): bacterioferrin
Operon yncD
  Sites: GCGAATAGTAATCATTATT at -173 (score 4.5); AGTAATCATTATTTATATC at -167 (score 4.1)
  yncD (KPN_01909): TonB-dependent siderophore outer membrane receptor
Operon foxR
  Site: AATAATAATTCGCATTACT at -98 (score 4.2)
  foxR (KPN_02304): TonB-dependent siderophore receptor
Operon oppA-oppB-oppC-oppD-oppF
  Site: GCAAATGAGAATTATTTTT at -216 (score 4.4)
  oppA (KPN_02197): oligopeptide ABC transporter; periplasmic binding protein
  oppB (KPN_02196): oligopeptide ABC transporter, permease protein
  oppC (KPN_02195): oligopeptide ABC transporter, permease protein
  oppD (KPN_02194): oligopeptide ABC transporter, ATP-binding protein
  oppF (KPN_02193): oligopeptide ABC transporter, ATP-binding protein
Operon yijD-ycdO-ycdB
  Sites: TGTAATGATAATCACTATC at -76 (score 5); GATAATCACTATCATAAAT at -70 (score 4.2)
  yijD (KPN_01045): iron permease FTR1
  ycdO (KPN_01046): Ferrous ion transport periplasmic protein
  ycdB (KPN_01047): Dyp-type peroxidase
Operon entC-entE-entB-entA-ybdB
  Sites: ATAAATGATAATTATTCTT at -47 (score 4.5); GATAATTATTCTTAATATC at -41 (score 4.8)
  entC (KPN_00611): isochorismate synthetase, siderophore biosynthesis
  entE (KPN_00612): 2,3-dihydroxybenzoate-AMP ligase component of enterobactin synthase complex
  entB (KPN_00613): enterobactin synthetase component B (isochorismatase)
  entA (KPN_00614): 2,3-dihydro-2,3-dihydroxybenzoate dehydrogenase, enterochelin biosynthesis
  ybdB (KPN_00615): putative protein PaaI, possibly involved in aromatic compounds catabolism
Operon mntH
  Sites: GAACTTGATAATCATTCGC at -68 (score 4.3); GATAATCATTCGCATTTTG at -62 (score 4.3)
  mntH (KPN_02743): Mn2+/Fe2+ transporter, NRAMP family
Operon sodA
  Sites: GGCATTGATAAGCATTTTC at -88 (score 4.3); GATAAGCATTTTCAATACC at -82 (score 4)
  sodA (KPN_04217): manganese/iron superoxide dismutase
Operon fepA-entD
  Sites: ATTATTGATAACTATTTGC at -197 (score 4.1); GATAACTATTTGCATTTGC at -191 (score 4)
  fepA (KPN_00602): TonB-dependent siderophore receptor FepA
  entD (KPN_00601): enterochelin synthetase, component D (phoshpantetheinyltransferase)
Operon yqjH
  Site: GGCAATCATTATCATTTGC at -62 (score 4.5)
  yqjH (KPN_03499): FAD-binding 9, siderophore-interacting domain protein
Operon cirA
  Site: CATTATCTTTATCATTTTC at -249 (score 4.1)
  cirA (KPN_02593): TonB-dependent ferric iron-catecholate receptor
Operon exbB-exbD
  Site: ACTAATGAGAACCACTATC at -97 (score 4.3)
  exbB (KPN_03426): TonB-dependent siderophore transporter component ExbB
  exbD (KPN_03425): TonB-dependent siderophore transporter component ExbD
Operon KPN_01678
  Sites: AGAAATGAGAACCATTATC at -93 (score 4.6); GAGAACCATTATCATAAAA at -87 (score 4.1)
  KPN_01678: putative oxidoreductase, Fe-S subunit
Operon KPN_02105
  Site: TTGAATGATTCTCAATTAC at -210 (score 4.1)
  KPN_02105: TonB-dependent siderophore receptor
Operon iroN
  Sites: TGTAATGATAATTGTTATC at -67 (score 4.8); GATAATTGTTATCATTAAT at -61 (score 4.7)
  iroN (KPN_01244): TonB-dependent siderophore receptor

Regulon: Fur regulon
Biological process: Iron homeostasis
Effector: Iron ion, (Fe2+)
Regulator family: FUR
Regulator locus tag: KPN_00706
Regulog: Fur - Enterobacteriales
